CLEC6A: innate immunity interactions
Curated in InnateDB. Organism: Homo sapiens.

- CLEC6A physically interacts with CLEC4D (physical interaction). anti bait coimmunoprecipitation, macrophage, ascites, PMID 23911656